Organism: Homo sapiens
Location: Membrane; Multi-pass membrane protein
General function: Involved in ion channel activity
Specific function: Voltage-sensitive calcium channels (VSCC) mediate the entry of calcium ions into excitable cells and are also involved in a variety of calcium-dependent processes, including muscle contraction, hormone or neurotransmitter release, gene expression, cell motility, cell division and cell death. The isoform alpha-1A gives rise to P and/or Q-type calcium currents. P/Q-type calcium channels belong to the 'high-voltage activated' (HVA) group and are blocked by the funnel toxin (Ftx) and by the omega-agatoxin- IVA (omega-Aga-IVA). They are however insensitive to dihydropyridines (DHP), and omega-conotoxin-GVIA (omega-CTx-GVIA)
Domains: Ion_trans (PF00520), Ca_chan_IQ (PF08763)

Associated metabolites
Calcium; Loperamide; Pregabalin (PMID 17489948, 16899342, 17144644, 17126531, 17088553); O-Desmethylverapamil (D-702) (PMID 19125880); Bepridil (PMID 17139284, 17016423, 7565636)

Pathways
3-Methylthiofentanyl Action Pathway (SMP00679); Alfentanil Action Pathway (SMP00413); Alvimopan Action Pathway (SMP00685); Anileridine Action Pathway (SMP00674); Benzocaine Action Pathway (SMP00392); Bupivacaine Action Pathway (SMP00393); Buprenorphine Action Pathway (SMP00684); Carfentanil Action Pathway (SMP00414); Chloroprocaine Action Pathway (SMP00394); Citalopram Action Pathway (SMP00424); Cocaine Action Pathway (SMP00395); Codeine Action Pathway (SMP00405); Desipramine Action Pathway (SMP00423); Dezocine Action Pathway (SMP00676); Dibucaine Action Pathway (SMP00396); Dihydromorphine Action Pathway (SMP00689); Dimethylthiambutene Action Pathway (SMP00680); Diphenoxylate Action Pathway (SMP00675); Escitalopram Action Pathway (SMP00425); Ethylmorphine Action Pathway (SMP00681); Fentanyl Action Pathway (SMP00415); Fluoxetine Action Pathway (SMP00426); Glibenclamide Action Pathway (SMP00460); Gliclazide Action Pathway (SMP00461); Heroin Action Pathway (SMP00407); Hydrocodone Action Pathway (SMP00411); Hydromorphone Action Pathway (SMP00410); Imipramine Action Pathway (SMP00422); Ketobemidone  Action Pathway (SMP00690); Levallorphan Action Pathway (SMP00683); Levobupivacaine Action Pathway (SMP00397); Levomethadyl Acetate Action Action Pathway (SMP00677); Levorphanol Action Pathway (SMP00673); Lidocaine (Local Anaesthetic) Action Pathway (SMP00398); Mepivacaine Action Pathway (SMP00399); Methadone Action Pathway (SMP00408); Methadyl Acetate Action Pathway (SMP00678); Morphine Action Pathway (SMP00406); Nalbuphine Action Pathway (SMP00691); Naloxone Action Pathway (SMP00688); Naltrexone Action Pathway (SMP00687); Nateglinide Action Pathway (SMP00453); Nicotine Action Pathway (SMP00431); Oxybuprocaine Action Pathway (SMP00400); Oxycodone Action Pathway (SMP00409); Oxymorphone Action Pathway (SMP00412); Pancreas Function (SMP00643); Pentazocine Action Pathway (SMP00686); Prilocaine Action Pathway (SMP00401); Procaine Action Pathway (SMP00402); Proparacaine Action Pathway (SMP00403); Propoxyphene Action Pathway (SMP00672); Remifentanil Action Pathway (SMP00416); Repaglinide Action Pathway (SMP00454); Ropivacaine Action Pathway (SMP00404); Sufentanil Action Pathway (SMP00417); Tramadol Action Action Pathway (SMP00671)

Gene Ontology
Component: voltage-gated calcium channel complex; cell part; integral to membrane; intrinsic to membrane; ion channel complex; membrane part; membrane; cation channel complex; protein complex; macromolecular complex; calcium channel complex
Function: calcium channel activity; voltage-gated calcium channel activity; cation channel activity; transmembrane transporter activity; ion channel activity; ion transmembrane transporter activity; substrate-specific transmembrane transporter activity; transporter activity
Process: transmembrane transport; cation transport; ion transport; transport; di-, tri-valent inorganic cation transport; divalent metal ion transport; calcium ion transport; establishment of localization

References
PMID 15057824, PMID 1335101, PMID 10049321, PMID 8898206, PMID 8988170, PMID 7823133, PMID 8525433, PMID 11865310, PMID 18400181, PMID 9345107, PMID 9302278, PMID 10987655, PMID 10408532, PMID 11409427, PMID 11176968, PMID 11439943, PMID 11723274, PMID 12420090, PMID 15293273, PMID 15032980, PMID 15173248, PMID 14718690, PMID 16866717, PMID 16325861, PMID 18400034, PMID 18602318, PMID 19232643, PMID 19429006, PMID 20682717, PMID 20129625

Protein: Voltage-dependent P/Q-type calcium channel subunit alpha-1A (gene CACNA1A, UniProt O00555, HMDBP07491, locus 19p13); also called BI, Brain calcium channel I, Calcium channel, L type, alpha-1 polypeptide isoform 4, Voltage-gated calcium channel subunit alpha Cav2.1